Loss of PTEN function results in accumulation of PIP3, which  activates a cascade of signaling molecules
PTEN, Stem Cells, and Cancer Stem  Cells. Reginald Hill, et al. J Biol Chem. 2009 May 1;284(18):11755-11759. PMC2673242, F1

Loss of PTEN function results in accumulation of PIP3, which activates a cascade of signaling molecules. Activation of AKT leads to the inhibition of pro-apoptotic factors such as BAD and stimulates cell cycle progression through down-regulation of the G1 cell cycle inhibitor p27. PTEN and its effectors also interact with other signaling pathways known to be essential for stem cell maintenance, including the Wnt/β-catenin (β-cat) pathway. Emerging evidence shows that the loss of PTEN function leads to activation of the active form of β-catenin, which leads to the acquisition of self-renewal ability. PTEN loss also activates mTOR, whose kinase activity is inhibited by the drug rapamycin. Increased mTOR activity can lead to increased cell survival and proliferation. Other downstream targets of AKT include the FOXO transcription factors that are negatively regulated by phosphorylation of AKT. FOXO transcription factors control cell proliferation and survival and help eliminate reactive oxygen species (ROS). Cells without FOXO activity have an increased proliferation rate and decreased quiescence. RTK, receptor tyrosine kinase.

Possible Homo sapiens genes, matched automatically to the figure's text: PDK1, MTOR, ELL, PTEN, BAD
